Organism: Parasynechococcus marenigrum (strain WH8102)

Member: Phosphomethylpyrimidine synthase, gene thiC (SYNW0140), UniProt Q7U9W2, EC 4.1.99.17
  5-amino-1-(5-phospho-beta-D-ribosyl)imidazole + S-adenosyl-L-methionine = 4-amino-2-methyl-5-(phosphooxymethyl)pyrimidine + CO + 5'-deoxyadenosine + formate + L-methionine + 3 H(+) [RHEA:24840]
  Cofactors: [4Fe-4S] cluster
  Evidence for the pathway: by sequence model
Member: Thiazole synthase, gene thiG (SYNW0054), UniProt Q7UA46, EC 2.8.1.10
  [ThiS sulfur-carrier protein]-C-terminal-Gly-aminoethanethioate + 2-iminoacetate + 1-deoxy-D-xylulose 5-phosphate = [ThiS sulfur-carrier protein]-C-terminal Gly-Gly + 2-[(2R,5Z)-2-carboxy-4-methylthiazol-5(2H)-ylidene]ethyl phosphate + 2 H2O + H(+) [RHEA:26297]
  Location: Cytoplasm
  Function: Catalyzes the rearrangement of 1-deoxy-D-xylulose 5-phosphate (DXP) to produce the thiazole phosphate moiety of thiamine. Sulfur is provided by the thiocarboxylate moiety of the carrier protein ThiS. In vitro, sulfur can be provided by H(2)S.
  Evidence for the pathway: by sequence model

Sub-pathway: thiamine phosphate from 4-amino-2-methyl-5-diphosphomethylpyrimidine and 4-methyl-5-(2-phosphoethyl)-thiazole
Step 1 of 1: Thiamine-phosphate synthase, gene thiE (SYNW1604), UniProt Q7U5U1, EC 2.5.1.3
  2-[(2R,5Z)-2-carboxy-4-methylthiazol-5(2H)-ylidene]ethyl phosphate + 4-amino-2-methyl-5-(diphosphooxymethyl)pyrimidine + 2 H(+) = thiamine phosphate + CO2 + diphosphate [RHEA:47844]
  2-(2-carboxy-4-methylthiazol-5-yl)ethyl phosphate + 4-amino-2-methyl-5-(diphosphooxymethyl)pyrimidine + 2 H(+) = thiamine phosphate + CO2 + diphosphate [RHEA:47848]
  4-methyl-5-(2-phosphooxyethyl)-thiazole + 4-amino-2-methyl-5-(diphosphooxymethyl)pyrimidine + H(+) = thiamine phosphate + diphosphate [RHEA:22328]
  Cofactors: Mg(2+)
  Function: Condenses 4-methyl-5-(beta-hydroxyethyl)thiazole monophosphate (THZ-P) and 2-methyl-4-amino-5-hydroxymethyl pyrimidine pyrophosphate (HMP-PP) to form thiamine monophosphate (TMP).
  Evidence for the pathway: by sequence model

Pathway: thiamine diphosphate biosynthesis (cofactor biosynthesis) in Parasynechococcus marenigrum (strain WH8102).
